clorobiocin biosynthesis (MetaCyc pathway; reactions matched in BKMS-react)

- 8-demethylnovobiocic acid synthase (EC 6.3.1.15): ATP + 3-dimethylallyl-4-hydroxybenzoate + 3-amino-4,7-dihydroxycoumarin = AMP + diphosphate + 8-demethylnovobiocic acid
   note: natural substrates
   ids: MetaCyc RXN-14547; BRENDA BR50729
- L-proline-[L-prolyl-carrier protein] ligase (EC 6.2.1.53); no enzyme assigned: ATP + L-proline = diphosphate + (L-prolyl)adenylate
   note: natural substrates
   ids: MetaCyc RXN-19079; BRENDA BR52378
- no enzyme assigned; L-demethylnoviosyl transferase (EC 2.4.1.302): Chlorobiocic acid + dTDP-5-dimethyl-L-lyxose <=> Novclobiocin 105 + dTDP
   note: glycosyl transferase, CloM; natural substrates
   ids: KEGG R06773; MetaCyc RXN-23164
- no enzyme assigned; demethyldecarbamoylnovobiocin O-methyltransferase (EC 2.1.1.285): Novclobiocin 105 + S-Adenosyl-L-methionine <=> Novclobiocin 104 + S-Adenosyl-L-homocysteine
   note: O-methyltransferase, CloP; natural substrates
   ids: KEGG R06774; MetaCyc RXN-23165
-  (EC 2.1.1): methylcob(III)alamin + 5'''-demethylclorobiocin + S-adenosyl-L-methionine = cob(III)alamin + clorobiocin + L-methionine + 5'-deoxyadenosine
   note: natural substrates
   ids: MetaCyc RXN-23161
-  (EC 1.14.14): 8-demethylnovobiocate + chloride + FADH2 + dioxygen = clorobiocate + FAD + H2O
   note: natural substrates
   ids: MetaCyc RXN-14684
- L-prolyl-[peptidyl-carrier protein] dehydrogenase (EC 1.3.8.14): L-prolyl-[CloN5 prolyl-carrier protein] + oxidized electron-transfer flavoprotein + H+ = 1H-pyrrole-2-carbonyl-[CloN5 prolyl-carrier protein] + reduced electron-transfer flavoprotein
   note: natural substrates, generic, protein
   ids: MetaCyc RXN-23158
- no enzyme assigned: (L-prolyl)adenylate + holo-[CloN5 prolyl-carrier protein] = L-prolyl-[CloN5 prolyl-carrier protein] + AMP + H+
   note: natural substrates, protein
   ids: MetaCyc RXN-23157
- no enzyme assigned: 1H-pyrrole-2-carbonyl-[CloN1 prolyl-carrier protein] + novclobiocin 104 = 5'''-demethylclorobiocin + holo-[CloN1 prolyl-carrier protein]
   note: natural substrates, protein
   ids: MetaCyc RXN-23160
- no enzyme assigned: 1H-pyrrole-2-carbonyl-[CloN5 prolyl-carrier protein] + holo-[CloN1 prolyl-carrier protein] = 1H-pyrrole-2-carbonyl-[CloN1 prolyl-carrier protein] + holo-[CloN5 prolyl-carrier protein]
   note: natural substrates, protein
   ids: MetaCyc RXN-23159
Gene names in square brackets are Swiss-Prot proteins with that EC number.